Nsun7 (MGI:MGI:1918168)
GO-CAM causal activity model. Organism: Mus musculus.

Annotated activities:
- Nsun7 acts causally upstream of or within sperm mitochondrion organization [mutant phenotype: PMID 17442852]
- Nsun7 acts causally upstream of or within flagellated sperm motility [mutant phenotype: PMID 17442852]